Role for G protein G-beta-gamma isoform specificity in synaptic signal processing: a computational study (CellML model, repository ModelEngineering/ExplorerSB)

Publication: PMID 11976397

This CellML model represents the pre-synaptic cell. The model runs in both OpenCell and COR, but the membrane only depolarises to -5 mV as opposed to ~40 mV. The units have been checked and there are no inconsistencies (just equivalences).
ABSTRACT: Computational modeling is used to investigate the functional impact of G protein-mediated presynaptic autoinhibition on synaptic filtering properties. It is demonstrated that this form of autoinhibition, which is relieved by depolarization, acts as a high-pass filter. This contrasts with vesicle depletion, which acts as a low-pass filter. Model parameters are adjusted to reproduce kinetic slowing data from different Gbetagamma dimeric isoforms, which produce different degrees of slowing. With these sets of parameter values, we demonstrate that the range of frequencies filtered out by the autoinhibition varies greatly depending on the Gbetagamma isoform activated by the autoreceptors. It is shown that G protein autoinhibition can enhance the spatial contrast between a spatially distributed high-frequency signal and surrounding low-frequency noise, providing an alternate mechanism to lateral inhibition. It is also shown that autoinhibition can increase the fidelity of coincidence detection by increasing the signal-to-noise ratio in the postsynaptic cell. The filter cut, the input frequency below which signals are filtered, depends on several biophysical parameters in addition to those related to Gbetagamma binding and unbinding. By varying one such parameter, the rate at which transmitter unbinds from autoreceptors, we show that the filter cut can be adjusted up or down for several of the Gbetagamma isoforms. This allows for great synapse-to-synapse variability in the distinction between signal and noise.
The original paper reference is cited below:
Role for G Protein G-Beta-Gamma Isoform Specificity in Synaptic Signal Processing: A Computational Study, Richard Bertram, Michelle I. Arnot, and Gerald W. Zamponi, 2002,Journal of Neurophysiology , 87, 2612-2623. PubMed ID: 11976397

Component parameters
  values: R_gas_const = 8314.41 millijoule per mole kelvin, Temp = 310 kelvin, F = 96485 coulomb per mole
Component membrane
  values: V = -65 mV, Cm = 1 uF per cm2
  d(V)/dtime = (-(i_Na + i_K + i_leak - i_app)) / Cm
Component stimulus_protocol
  values: IstimStart = 10 ms, IstimEnd = 50000 ms, IstimAmplitude = 40 uA per cm2, IstimPeriod = 100 ms, IstimPulseDuration = 1 ms
  i_app = {IstimAmplitude if time >= IstimStart and time <= IstimEnd and time - IstimStart - floor((time - IstimStart) / IstimPeriod) * IstimPeriod <= IstimPulseDuration; otherwise 0}
Component sodium_current
  i_Na = 120 * x_infinity^3 * (1 - n) * (V - 120)
  x_infinity = alpha_x / (alpha_x + beta_x)
  alpha_x = 0.2 * (V + 40) / (1 - 1 * exp((-(V + 40)) / 10))
  beta_x = 8 * exp(1 / (-(V + 65 / 18)))
Component potassium_current
  i_K = 36 * n^4 * (V + 77) / 1
Component potassium_current_n_gate
  values: n = 0
  d(n)/dtime = alpha_n * (1 - n) - beta_n * n
  alpha_n = 0.02 * (V + 55) / (1 - exp((-(V + 55)) / 10))
  beta_n = 0.25 * exp((-(V + 65)) / 80)
Component leak_current
  i_leak = 0.3 * (V + 54)
Component transmitter_release
  values: T_bar = 4000 uM, R = 0, kr_plus = 0.15 per uM per ms, kr_minus = 2.5 per ms
  d(R)/dtime = kr_plus * Ca * (1 - R) - kr_minus * R
  T = T_bar * R
Component calcium_concentration
  values: Ca_ex = 2000 uM, Dc = 220 um2 per second, r = 10 nm, g_Ca = 1.2 pS, P = 0.006 mV per uM
  Ca_open = sigma / (2 * Dc * r * pi)
  sigma = (-5.182) * i_V
  i_V = g_Ca * P * 2 * F * V / (R_gas_const * Temp) * Ca_ex / (1 - exp(2 * F * V / (R_gas_const * Temp)))
  Ca = O * Ca_open + 0.1
Component rate_constants
  values: kG_minus = 0.00025 per ms, kG2_minus = 0.016 per ms, kG3_minus = 1.024 per ms, a = 0, ka_plus = 200 per uM per ms, ka_minus = 0.0015 per ms
  alpha = 0.45 * exp(V / 22)
  alpha_ = alpha / 8
  beta = 0.015 * exp((-V) / 14)
  beta_ = beta * 8
  d(a)/dtime = ka_plus * T * (1 - a) - ka_minus * a
  kG_plus = 3 * a / (680 + 320 * a)
Component C1
  values: C1 = 1
  d(C1)/dtime = beta * C2 + kG_minus * C_G1 - C1 * (4 * alpha + kG_plus)
Component C2
  values: C2 = 0
  d(C2)/dtime = 4 * alpha * C1 + 2 * beta * C3 + kG2_minus * C_G2 - C2 * (beta + 3 * alpha + kG_plus)
Component C3
  values: C3 = 0
  d(C3)/dtime = 3 * alpha * C2 + 3 * beta * C4 + kG3_minus * C_G3 - C3 * (2 * beta + 2 * alpha + kG_plus)
Component C4
  values: C4 = 0
  d(C4)/dtime = 2 * alpha * C3 + 4 * beta * O - C4 * (3 * beta + alpha)
Component O
  O = 1 - C1 - C2 - C3 - C4 - C_G1 - C_G2 - C_G3
  C_G = C_G1 + C_G2 + C_G3
Component C_G1
  values: C_G1 = 0
  d(C_G1)/dtime = beta_ * C_G2 + kG_plus * C1 - C_G1 * (4 * alpha_ + kG_minus)
Component C_G2
  values: C_G2 = 0
  d(C_G2)/dtime = 4 * alpha_ * C_G1 + 2 * beta_ * C_G3 + kG_plus * C2 - C_G2 * (beta_ + 3 * alpha_ + kG2_minus)
Component C_G3
  values: C_G3 = 0
  d(C_G3)/dtime = 3 * alpha_ * C_G2 + kG_plus * C3 - C_G3 * (2 * beta_ + kG3_minus)